Reaction: (S)-(-)-citronellol (MNXM1370709) + NADP(+) (MNXM5) = H(+) (MNXM1) + (S)-(-)-citronellal (MNXM6560) + NADPH (MNXM738702)
Mass and charge balanced.
Compounds:
- (S)-(-)-citronellol (MNXM1370709; chebi:88), C10H20O, charge 0, SMILES CC(C)=CCC[C@H](C)CCO
- NADP(+) (MNXM5; chebi:58349), C21H25N7O17P3, charge -3, SMILES NC(=O)C1=CC=C[N+]([C@@H]2O[C@H](COP(=O)([O-])OP(=O)([O-])OC[C@H]3O[C@@H](N4C=NC5=C4N=CN=C5N)[C@H](OP(=O)([O-])[O-])[C@@H]3O)[C@@H](O)[C@H]2O)=C1
- H(+) (MNXM1; mnx:PROTON), H, charge 1, SMILES [H+]
- (S)-(-)-citronellal (MNXM6560; chebi:368), C10H18O, charge 0, SMILES CC(C)=CCC[C@H](C)CC=O
- NADPH (MNXM738702; chebi:57783), C21H26N7O17P3, charge -4, SMILES NC(=O)C1=CN([C@@H]2O[C@H](COP(=O)([O-])OP(=O)([O-])OC[C@H]3O[C@@H](N4C=NC5=C4N=CN=C5N)[C@H](OP(=O)([O-])[O-])[C@@H]3O)[C@@H](O)[C@H]2O)C=CC1

The same reaction in each source database:
- KEGG: (-)-Citronellol + NADP+ <=> (S)-(-)-Citronellal + NADPH + H+
- ModelSEED: NADP + (-)-Citronellol = NADPH + H+ + (S)-(-)-Citronellal

Names: R08085; alcohol dehydrogenase [NAD(P)+]; alcohol dehydrogenase [NAD(P)]; alcohol:NAD(P)+ oxidoreductase; aldehyde reductase (NADPH/NADH); retinal reductase; geraniol dehydrogenase (NADP(+)); alcohol dehydrogenase [NAD(P)(+)]
EC numbers: 1.1.1.183 (geraniol dehydrogenase (NADP(+))); 1.1.1.71 (alcohol dehydrogenase [NAD(P)(+)])
Source identifiers: KEGG R08085, ModelSEED rxn07874
MetaNetX MNXR111664
